RNA 2',3'-cyclic phosphodiesterase (thpR, b0147, UniProt P37025)

Organism: Escherichia coli K-12 MG1655
EC: 3.1.4.58
General function: RNA metabolic process
Specific function: Hydrolyzes RNA 2',3'-cyclic phosphodiester to an RNA 2'-phosphomonoester (PubMed:25239919). In vitro, can also ligate 5' and 3' half-tRNA molecules with 2',3'-cyclic phosphate and 5'-hydroxyl termini, respectively, to the product containing the 2'-5' phosphodiester linkage. This reaction does not require ATP and is reversible (PubMed:6347395 and PubMed:8940112).

Gene Ontology
Function: 2'-5'-RNA ligase activity; phosphoric diester hydrolase activity; RNA metabolic process